The MultiCompartment Synthetic Protocell (MCSP) Family (TC 1.D.331)

Transporter Classification Database family. Class 1: Channels/Pores; subclass 1.D: Non-Ribosomally Synthesized Channels.

The MultiCompartment Synthetic Protocell (MCSP) Family Advances in Multicompartment Synthetic Protocells have been reviewed including design strategies and biomedical applications (Kou et al. 2025). Multicompartment synthetic protocells offer advantages over traditional single-compartment systems by replicating the compartmentalized organization of natural cells. This advanced design enables effective synergy and precise control over complex biochemical reactions through modular and hierarchical structures. The construction strategies primarily encompass self-assembly methods, microfluidic technology, and double emulsion techniques, which facilitate precise and reproducible formation of interconnected compartments separated by physical or chemical barriers. These compartmentalized architectures allow synthetic protocells to mimic natural cell functionalities, including regulated transmembrane transport, energy metabolism, and responsive behaviors triggered by environmental stimuli (e.g., pH or temperature). By segregating metabolic pathways into distinct compartments, these multicompartment synthetic protocells can reduce undesirable interference between biochemical reactions, thereby enhancing reaction specificity, efficiency, and stability. The review by Kou et al. 2025 systematically examines the recent advancements in constructing multicompartment synthetic protocells, discusses the unique characteristics empowered by them, and highlights their potential applications, particularly emphasizing their roles in biomedical applications. Finally, current challenges and future perspectives in advancing the precision, functionality, and biomedical applications of these structures are discussed, aiming to provide valuable insights and directions for future research.